Protein complexes predicted from mass spectrometry experiments, hu.MAP 3.0, confidence level 6 of 6 (1 is the highest)
Organism: Homo sapiens

Complex 13603.1: GCNT3, GLYATL1, TRMT1
Complex 13604.1: VWA5A, JRK, MCF2L2, HIC2, MCM8
Complex 13605.1: SIAH2, ARMS2, DLST, KGD4, OGDH, PAGE2B, SIAH1, TCAIM, OGDHL
Complex 13606.1: ARHGEF11, TIGD3, NAT16, FAM124B
Complex 13607.1: ANKRD13D, MRGPRX4, FAM153A
Complex 13608.1: ELL2, CCNT1, CCNT2, MLLT3, CDK9, AFF1, AFF3, ELL, MLLT1, USPL1, EAF2, EAF1, ELL3, AFF4, ICE1
Complex 13609.1: DEGS1, FADS1, VCP, TMEM62, TMEM31, NPLOC4, UFD1
Complex 13610.1: GPR183, FAM193B
Complex 13611.1: CSPG5, MLXIP, MLXIPL, MLX
Complex 13612.1: PCDH17, FCGR1A, PCDH19, PCDH12
Complex 13613.1: F2R, CRYL1
Complex 13614.1: THAP4, ZNF518B
Complex 13615.1: CAPN8, CAPNS1, CAPN1, CAPN2, CAST, LIX1L, KDM8
Complex 13616.1: ANO9, CDH16, IL6R, FANCC, FAAP100, ANO4, FANCB, GRK7, FANCL
Complex 13617.1: CGA, PTPN9, MTM1, ZBTB33, TRIML2, MTMR12
Complex 13618.1: DENND6A, DENND6B, RPS6KC1, PLEKHH1
Complex 13619.1: TXLNA, C1orf122, TXLNB, ZNF426, TXLNG
Complex 13620.1: CCL16, MKNK1
Complex 13621.1: CELA2A, CYLD
Complex 13622.1: SUMO3, TDG, SAE1
Complex 13623.1: SMAD9, GAS7, ZFYVE9, ACO1, SMAD3, SMAD2, SYPL2, TMEM192, SMAD5, SEMA4A, LEMD3
Complex 13624.1: CUTA, CBL, SHB, DIXDC1, AGBL2, FAM124A, RFLNB, ASAP3, FBLIM1
Complex 13625.1: DGKG, DGKD, DGKH, FBXW8, TTC29, ZC2HC1A, DHTKD1
Complex 13626.1: ARHGEF35, C16orf96, PIK3C2B, PTPRE, SHC1, GRB2, SOS1, SOS2, ARHGEF5, GAREM2, SPATA2L, THEMIS, OR6Q1, ASAP3, GAREM1, CYLD, GLS2, ERRFI1, ASAP1, SPATA2
Complex 13627.1: PPM1B, CCDC184, HEATR5A, GCC1, NRBF2, C21orf91, FEZ2, SCOC, TBC1D30, WNT6
Complex 13628.1: UHMK1, C1orf115, BEX1, SMYD2
Complex 13629.1: E9PS04, CA8
Complex 13630.1: COL8A1, ZC2HC1A, PHF23
Complex 13631.1: MMP3, PPIC, MMEL1, TIGD7, LY9
Complex 13632.1: CCDC66, LRP1, KCTD18
Complex 13633.1: TMED8, FUNDC1, GPR34, MAFB
Complex 13634.1: SMAD7, VNN1, COX18
Complex 13635.1: CD8A, UBE2A, UBE2B, ANKDD1A, TASOR2, SLF2, SMC5, EID3, SIMC1, NSMCE1, ESAM, ZNF597, NSMCE2, NSMCE3, SMC6, MPHOSPH8, SLF1, RAD18, NSMCE4A
Complex 13636.1: TMEM65, DPY19L4, TM4SF18
Complex 13637.1: AGO3, TNRC6C, AGO4, AGO2, AGO1
Complex 13638.1: SBNO1, ENSA
Complex 13639.1: CUL3, CCIN, KLHL12, KLHL26, PADI6, KIRREL2, NUDCD3, ADAD2, Q9H5J0, KBTBD4, KLHL28, BTBD7, KLHL14, KLHL9, KLHL13, FBXL17, KLHL21, KLHL27
Complex 13640.1: GPALPP1, ZNF786
Complex 13641.1: TRAP1, DND1
Complex 13642.1: UBTD1, CENPM, TBC1D13
